A glycan

## Properties
Mass: 2163.9
Composition: (Gal)2 (GalNAc)1 (Glc)1 (Neu5Ac)5

Name of this glycan: IV3(NeuAc)2,II3(NeuAc)3-Gg4
KEGG glycan G03696
Also called: (Gal)2 (GalNAc)1 (Glc)1 (Neu5Ac)5

## Cross-references
CCSD
GlyTouCan: G34313LI
JCGGDB: JCGG-STR010370
